An enzyme

Reaction
- S-adenosyl-L-methionine + 2-methylpropanal oxime = S-adenosyl-L-homocysteine + 2-methylpropanal O-methyloxime

Reactions in KEGG
- S-Adenosyl-L-methionine + (E)-2-Methylpropanal oxime <=> S-Adenosyl-L-homocysteine + 2-Methylpropanal O-methyloxime (R04169)

Substrates
- S-adenosyl-L-methionine; 2-methylpropanal oxime

Products
- S-adenosyl-L-homocysteine; 2-methylpropanal O-methyloxime

Name of this enzyme: isobutyraldoxime O-methyltransferase
EC 2.1.1.91
Class: Transferases > Transferring one-carbon groups > Methyltransferases
Systematic name: S-adenosyl-L-methionine:2-methylpropanal-oxime O-methyltransferase
Also called: aldoxime methyltransferase; S-adenosylmethionine:aldoxime O-methyltransferase; aldoxime O-methyltransferase

Comment
- Oximes of C4 to C6 aldehydes can act as acceptors; the most active substrate is 2-methylbutyroaldoxime.

History
- EC 2.1.1.91 created 1989

References
- Harper DB and Kennedy JT. Purification and properties of S-adenosylmethionine: aldoxime O-methyltransferase from Pseudomonas sp. N.C.I.B. 11652. Biochem J 226:147-53 (1985) PMID:3977861
